MNXR161366: Phospholipid: diacylglycerol acyltransferase (16:1(9Z)/16:1(9Z)/18:3(6Z,9Z,12Z))

Reaction: Phosphatidylethanolamine(18:0/18:3(6Z,9Z,12Z)) + 1,2-Diacyl-sn-glycerol (dihexadec-9-enoyl, n-C16:1) = Triacylglycerol (16:1(9Z)/16:1(9Z)/18:3(6Z,9Z,12Z)) + 1-octadecanoyl-sn-glycero-3-phosphoethanolamine
Not balanced or not checked.

The same reaction in each source database:
- BiGG PLDAGAT_HDE_HDE_GLNA_PE_12_c (Phospholipid: diacylglycerol acyltransferase (16:1(9Z)/16:1(9Z)/18:3(6Z,9Z,12Z))): 1-Acyl-sn-glycero-3-phosphoethanolamine (n-C18:0) + Triacylglycerol (16:1(9Z)/16:1(9Z)/18:3(6Z,9Z,12Z)) = 1,2-Diacyl-sn-glycerol (dihexadec-9-enoyl, n-C16:1) + Phosphatidylethanolamine(18:0/18:3(6Z,9Z,12Z))
